Organism: Homo sapiens
Location: Mitochondrion membrane; Multi-pass membrane protein
General function: Involved in cation transmembrane transporter activity
Specific function: Might be involved in the transport of a component required for iron utilization into or out of the mitochondria
Domains: Mtc (PF03820)

Associated metabolites
Fe2+

Gene Ontology
Component: cell part; membrane
Function: transporter activity; cation transmembrane transporter activity; ion transmembrane transporter activity; substrate-specific transmembrane transporter activity; transmembrane transporter activity
Process: transmembrane transport; cation transport; ion transport; transport; establishment of localization

References
PMID 14702039, PMID 15489334, PMID 17974005, PMID 15372022

Protein: Sideroflexin-1 (gene SFXN1, UniProt Q9H9B4, HMDBP08691); also called TCC, Tricarboxylate carrier protein